RHEA:49024: 7-chloro-L-tryptophan oxidase

Enzyme classification: EC 1.4.3.23, 7-chloro-L-tryptophan oxidase
Equation: L-tryptophan + O2 = 2-iminio-3-(indol-3-yl)propanoate + H2O2
Left side:
- L-tryptophan [L-tryptophan zwitterion]: CHEBI:57912; formula C11H12N2O2, charge 0; SMILES [NH3+][C@@H](Cc1c[nH]c2ccccc12)C(=O)[O-]
- O2 [dioxygen]: CHEBI:15379; formula O2, charge 0; SMILES O=O
Right side:
- 2-iminio-3-(indol-3-yl)propanoate: CHEBI:59193; formula C11H10N2O2, charge 0; SMILES [NH2+]=C(Cc1c[nH]c2ccccc12)C(=O)[O-]
- H2O2 [hydrogen peroxide]: CHEBI:16240; formula H2O2, charge 0; SMILES OO
Reaction SMILES (left to right): [NH3+][C@@H](CC1=CNC2=C1C=CC=C2)C(=O)[O-].O=O>>[NH2+]=C(CC1=CNC2=C1C=CC=C2)C(=O)[O-].[H]OO[H]
Status: approved, chemically balanced.
Cross-references: MetaCyc RXN-10922

Enzymes curated in Swiss-Prot (2 proteins, 2 organisms):
- Chromobacterium violaceum (strain ATCC 12472 / DSM 30191 / JCM 1249 / CCUG 213 / NBRC 12614 / NCIMB 9131 / NCTC 9757 / MK): vioA, Flavin-dependent L-tryptophan oxidase VioA (Q9S3V1; experimental; PMID:27466367)
- Lentzea aerocolonigenes (Lechevalieria aerocolonigenes) (Saccharothrix aerocolonigenes): rebO, Flavin-dependent L-tryptophan oxidase RebO (Q8KHS0; experimental; PMID:15743957, PMID:16313168, PMID:25837855)

Literature: PMID:16874749, PMID:21779844, PMID:19756309, PMID:16313168, PMID:17176066, PMID:15743957, PMID:27466367, PMID:17925955
